Organism: Pseudomonas protogens Pf-5
Category: Metabolic

Compounds and other labels in the diagram
Isobutyryl-CoA; Methacrylyl-CoA

Description
Amino acid breakdown

Pathway: Amino acid degradation (PW123821)